Anti-pancreatic cancer pathway of Wumei Pill
Utilising network pharmacology to explore the underlying mechanism of Wumei Pill in treating pancreatic neoplasms. Yuxiang Wan, et al. BMC Complement Altern Med. 2019;19:158. PMC6611005, F9

The anti-pancreatic cancer pathway of Wumei Pill. The red nodes represent the big hub nodes, the blue nodes represent the other nodes, and the green nodes represent the targets in the pathway

Possible Homo sapiens genes, matched automatically to the figure's text: HIF1A, EGF, EGFR, GRB2, MYC, KDR, CDK2, MDM2, TP53, CASP9, CASP3, BCL2, BAD, BCL2L1, MYD88, JUN, TRAF6, IKBKG, NFKB1, TNF, NFKBIA, CHUK, RELA, TRADD, IKBKB, PTGS2, TRAF2, FADD
